Pathway figure: General trends of postsynaptic Ca2+ distribution and the associated ATP concentrations
Paper: Calcium signaling in postsynaptic mitochondria: mechanisms, dynamics, and role in ATP production. Tatiana Feofilaktova, et al. Front Mol Neurosci. 2025;18(NA). PMC12319048, F7
Automatic matches of the figure's words to Homo sapiens gene names (unchecked): PSEN1, PSEN2, MCU

Caption: General trends of postsynaptic Ca2+ distribution and the associated ATP concentrations. High ATP section: AMPAR (α-amino-3-hydroxy-5-methyl-4-isoxazolepropionic acid receptors, placed in the middle at the top) activation by glutamate triggers plasma membrane depolarization. NMDAR (N-methyl-D-aspartate receptors, on the left in the center) requires both glutamate binding and membrane depolarization for activation. NMDAR efficiently conducts Ca2+, which is taken up by the SERCA pump and transported to the local compartment of the endoplasmic reticulum (blue field), where Ca2+ is buffered by calreticulin (CRT). Voltage-gated sodium channels (VGSCs) are activated due to membrane depolarization, which in turn opens voltage-gated calcium channels (VGCCs), allowing Ca2+ to leak from the intracellular space into the cytosol. Localized in the ER (endoplasmic reticulum), RyRs (ryanodine receptors) open due to interaction with elevated cytosolic Ca2+ via the calcium-induced calcium release (CICR) mechanism, leading to a high level of Ca2+ release within the MAM (mitochondria-associated membrane, space between the ER and the mitochondria) region. Ca2+ release is also facilitated by PSEN 1/2 modulating RyRs and/or serving as leak channels. From the MAM, Ca2+ penetrates through the OMM via VDAC (voltage-dependent anion channel) and MCU (mitochondrial calcium uniporter), which may facilitate ATP synthase (ATPs), leading to increased ATP production from ADP exchanged across the IMM via ANT (adenine nucleotide translocator). Activation of the mitochondrial Na+/Ca2+ exchanger (NCLX) facilitates Ca2+ efflux from MT into the cytosol, regulate MT Ca2+ homeostasis. Elevated ATP section: upon activation, the G-protein bound to type I and V metabotropic glutamate receptors (mGluR1/5) dissociates into subunits. The α-subunit of the G-protein activates phospholipase C (PLC), which cleaves phosphatidylinositol 4,5-bisphosphate (PIP2) into diacylglycerol (DAG), which remains membrane-bound, and inositol trisphosphate (IP3), which diffuses into the cytosol. DAG subsequently activates protein kinase C (PKC), initiating signaling cascades involved in long-term plasticity. IP3 binds to the inositol 1,4,5-trisphosphate receptor (IP3R), facilitating its opening and Ca2+ leakage into the cytosol. IP3Rs, oriented toward the MAM region, release Ca2+ toward mitochondria (MT) in lower amounts compared to the previously described pathway, contributing to a moderate ATP increase. Basal ATP section: The interaction of the inhibitory neurotransmitter GABA (gamma-aminobutyric acid) with ionotropic GABAA (GABA type A) or metabotropic GABAB (GABA type B) receptors conducts Cl– (chloride) anions into the cytosol or removes K+ (potassium) via GIRK (G-protein-coupled inwardly rectifying potassium channels), thereby hyperpolarizing the membrane without creating an influx of Ca2+. As a result, cytosolic Ca2+ levels remain low. The only source of Ca2+ store replenishment in this case is the activation of Orai (voltage-independent calcium release-activated protein), which connects with oligomerized STIM (stromal interaction molecules) located near the plasma membrane and facilitates Ca2+ influx into the store/ER. The absence of increased Ca2+ and IP3 in the cytosol prevents Ca2+ release from the store, as RyR and IP3R remain closed. Under these conditions, ATP levels remain at the basal level
